Target: AGO3
Organism: Homo sapiens
Identifier: Q9H9G7
Protein name: Protein argonaute-3

Regulation collected from pathway and interaction resources:
- hsa-miR-107 targets the mRNA of AGO3 [miRecords; PMID 20042474]
- hsa-miR-129 targets the mRNA of AGO3 [miRTarBase, miRecords; PMID 18189265]
- Binding partners, no direction known: IPO8 [IntAct, SPIKE; PMID 19167051]; TNRC6A [HINT, IntAct; PMID 19324964, 19383768, 28683311]

Intercellular roles and location: intracellular